# Gng7
Organism: Mus musculus
Protein name: Guanine nucleotide-binding protein G(I)/G(S)/G(O) subunit gamma-7

Receptors in cell-cell communication lists:
1. Kcnj6 (G protein-activated inward rectifier potassium channel 2): listed by CellTalkDB; PMID 27074662